Reaction: H2O + Ala-Pro-4-Nitroanilide <-> 4-Nitroaniline + Ala-Pro (SABIO-RK)

Bacillus subtilis: bacterial leucyl aminopeptidase (EC 3.4.11.10).
  H2O + Ala-Pro-4-Nitroanilide => 4-Nitroaniline + Ala-Pro; recombinant; pH 8, 30 °C; kcat 5.7e-05 s^-1, concentration(Ala-Pro-4-Nitroanilide) 0.01 M
Homo sapiens: dipeptidyl-peptidase IV (EC 3.4.14.5), DPP4 (P27487). Source: Cloning, expression and chromosomal localization of a novel human dipeptidyl peptidase (DPP) IV homolog, DPP8 (PMID 11012666).
  H2O + Ala-Pro-4-Nitroanilide => Ala-Pro + 4-Nitroaniline; tissue peripheral blood monocyte; rate law Michaelis-Menten; recombinant; pH 7.4, 37 °C; concentration(Ala-Pro-4-Nitroanilide) 0 to 0.003 M, Km(Ala-Pro-4-Nitroanilide) 0.000374 ± 0.000134 M
Homo sapiens: dipeptidyl-peptidase IV (EC 3.4.14.5), DPP8 (Q6V1X1). Source: Cloning, expression and chromosomal localization of a novel human dipeptidyl peptidase (DPP) IV homolog, DPP8 (PMID 11012666).
  H2O + Ala-Pro-4-Nitroanilide => Ala-Pro + 4-Nitroaniline; tissue peripheral blood monocyte; rate law Michaelis-Menten; recombinant; pH 7.4, 37 °C; concentration(Ala-Pro-4-Nitroanilide) 0 to 0.003 M, Km(Ala-Pro-4-Nitroanilide) 0.000991 ± 0.000171 M
Homo sapiens: dipeptidyl-peptidase IV (EC 3.4.14.5), DPP8 (Q6V1X1). Source: Purification and characterization of human prolyl dipeptidase DPP8 in Sf9 insect cells (PMID 15039077).
  Ala-Pro-4-Nitroanilide + H2O => 4-Nitroaniline + Ala-Pro; tissue liver; rate law Michaelis-Menten; recombinant; pH 7.5, 25 °C; kcat 40 s^-1, kcat/Km(Ala-Pro-4-Nitroanilide) 3.3e+05 M^-1 s^-1, concentration(unknown compound) 1e-08 M, concentration(Ala-Pro-4-Nitroanilide) 6e-05 to 0.0006 M, Km(Ala-Pro-4-Nitroanilide) 0.00012 M